ModelSEED biochemistry: reactions without an EC number (Primary Database) (part 96 of 108)

21104 reactions.

H2O + a 2-lyso-(N-acyl)ethanolamine plasmalogen <=> H+ + N-Acylethanolamines + 1-Alkenyl-phosphoglycerol
  unnamed reaction, rxn57932; MetaCyc RXN-20549
H2O + a delta2-tubulin <=> L-Glutamate + a delta3-tubulin
  unnamed reaction, rxn57933; MetaCyc RXN-20874
a [NiFe]-hydrogenase large subunit + [HypCDE]-Fe(CO)(CN)2 <=> {[NiFe]-hydrogenase large subunit}-Fe(CO)(CN)2 + a HypCDE trimer
  unnamed reaction, rxn57934; MetaCyc RXN-22649; not balanced as written (CPDFORMERROR)
H2O + an L-cysteinyl-[tRNAPro] <=> L-Cysteine + PRO-tRNAs
  unnamed reaction, rxn57935; MetaCyc RXN-21077
H+ + a malonyl-[PedD acyl-carrier protein] + (4R,5R)-5-hydroxy-4-methyl-3-methylidenehexanoyl-[PedI polyketide synthase] <=> CO2 + a holo [PedD acyl-carrier protein] + a 2-[(2R,5R,6R)-2-hydroxy-5,6-dimethyl-4-methylideneoxan-2-yl]acetyl-[PedI polyketide synthase]
  unnamed reaction, rxn57936; MetaCyc RXN-20485
a 3-acetyl-(3,5R,7R,8R)-3,5,7,8-tetrahydroxynonanoyl-[BryA polyketide synthase] <=> H2O + a 3-acetyl-(5R,7R,8R)-5,7,8-trihydroxynon-2-enoyl-[BryA polyketide synthase]
  unnamed reaction, rxn57937; MetaCyc RXN-20465
2 H2O + L-Arginine + 2 H+ => CO2 + 2 NH3 + Ornithine
  unnamed reaction, rxn57938; MetaCyc RXN-21710
GDP-mannose + N-acetyl-alpha-D-quinovosaminyl-diphospho-ditrans,octacis-undecaprenol <=> GDP + H+ + alpha-D-mannosyl-(1->3)-N-acetyl-beta-D-quinovosaminyl-diphospho-ditrans,octacis-undecaprenol
  unnamed reaction, rxn57939; MetaCyc RXN2B4Q-42
NADPH + O2 + H+ + a tetraketide-[chaxamycin PKS] <=> H2O + NADP + 7-(3-amino-2,5-dihydroxyphenyl)-7-hydroxy-2,6-dimethyl-3,5-dioxoheptanoyl-[chaxamycin PKS]
  unnamed reaction, rxn57940; MetaCyc RXN-20289
O2 + 3 H+ + 2 Reduced-ferredoxins + rifamycin L <=> 2 H2O + Rifamycin O + 2 Oxidized-ferredoxins
  unnamed reaction, rxn57941; MetaCyc RXN-20245
GDP-beta-L-fucose + beta-D-Gal-(1->3)-beta-D-GalNAc-(1->4)-alpha-D-Gal-(1->3)-alpha-D-GalNAc-PP-Und <=> GDP + H+ + alpha-L-Fuc-(1->2)-beta-D-Gal-(1->3)-beta-D-GalNAc-(1->4)-alpha-D-Gal-(1->3)-alpha-D-GalNAc-PP-Und
  unnamed reaction, rxn57942; dG'0 -2.1 +/- 0.6 kcal/mol (eQuilibrator); MetaCyc RXN-22139
peroxiredoxin-(S-hydroxycysteine) <=> PROT-CYS
  unnamed reaction, rxn57943; MetaCyc RXN-20019; not balanced as written (MI:O:-1)
6-diazo-5-oxo-L-norleucine + a 6-diazo-5-oxo-L-norleucyl-[6-diazo-5-oxo-L-norleucine-carrier protein] <=> H+ + 6-diazo-5-oxo-L-norleucyl-6-diazo-5-oxo-L-norleucine + a holo-[6-diazo-5-oxo-L-norleucine-carrier protein]
  unnamed reaction, rxn57944; MetaCyc RXN-22521
O2 + 2-Oxoglutarate + (R)-3-{[carboxy(hydroxy)methyl]amino}butanoate => 2 H2O + 2 CO2 + Succinate + (3R)-3-isocyanylbutanoate
  unnamed reaction, rxn57945; MetaCyc RXN-22659
(R)-3-Hydroxyacyl-[acyl-carrier protein] + UDP-2-acetamido-3-amino-2,3-dideoxy-alpha-D-glucopyranose <=> ACP + a UDP-2-acetamido-2,3-dideoxy-3-{[(3R)-3-hydroxyacyl]amino}-alpha-D-glucopyranose
  unnamed reaction, rxn57946; MetaCyc RXN-22425; not balanced as written (MI:H:-1/R:1|CI:-2)
H2O + intermediate III <=> intermediate IV
  unnamed reaction, rxn57947; MetaCyc RXN-19987
UDP-N-acetylglucosamine + a (3R)-3-hydroxy-13-methyltetradecanoyl-[acp] <=> ACP + UDP-3-O-[(3R)-3-hydroxy-13-methyltetradecanoyl]-N-acetyl-alpha-D-glucosamine
  unnamed reaction, rxn57948; MetaCyc RXN-22244; not balanced as written (MI:C:-3/H:-4/N:-1/O:-1/R:-1|CI:-2)
Acceptor + (2R)-2,4-dihydroxybutanoate <=> Donor-H2 + (2R)-2-hydroxy-4-oxobutanoate
  unnamed reaction, rxn57949; MetaCyc RXN-23225; not balanced as written (CPDFORMERROR)
H2O + a 1-acyl-2-(5Z,8Z,11Z,14Z)-eicosatetraenoyl-sn-glycero-3-phosphate <=> Fatty-Acids + 2-(5Z,8Z,11Z,14Z-eicosatetraenoyl)-sn-glycero-3-phosphate
  unnamed reaction, rxn57950; MetaCyc RXN-20530
NADPH + 3 H+ + 2 Reduced-ferredoxins <=> NADP + 2 H2 + 2 Oxidized-ferredoxins
  unnamed reaction, rxn57951; MetaCyc RXN-21795
NADP + 4-Hydroxylamino-2,6-dinitrotoluene <=> NADPH + H+ + 4-NO-2,6-dinitrotoluene
  4-nitroso-2,6-dinitrotoluene nitrosoreductase, rxn57952; MetaCyc RXN-9747
Donor-H2 + 7-O-methylluteone epoxide <=> Acceptor + Dihydrofurano-Derivatives
  unnamed reaction, rxn57953; MetaCyc RXN-14894; not balanced as written (CPDFORMERROR)
H2O + a 14-methylpentadecanoyl-[acp] <=> H+ + ACP + 14-methylpentadecanoate
  unnamed reaction, rxn57954; MetaCyc RXN-21706; not balanced as written (MI:C:-3/H:-4/N:-1/O:-1/R:-1|CI:-2)
H2O + beta-(1->2)-glucopentaose <=> Sophorose + beta-(1->2)-glucotriose
  unnamed reaction, rxn57955; dG'0 -3.1 +/- 0.5 kcal/mol (eQuilibrator); MetaCyc RXN-21053
NADP + an 8-methylnonanoyl-[acyl-carrier protein] <=> NADPH + H+ + a (2E)-8-methylnon-2-enoyl-[acp]
  unnamed reaction, rxn57956; MetaCyc RXN-21689
NADP + a (3R)-3-hydroxytetradecanoyl-[acp domain within a fatty acid synthase] <=> NADPH + H+ + a 3-oxotetradecanoyl-[acp domain within a fatty acid synthase]
  unnamed reaction, rxn57957; MetaCyc RXN66-636
NAD + a 15-methylhexadecanoyl-[acp] <=> NADH + H+ + a (2E)-15-methylhexadec-2-enoyl-[acp]
  unnamed reaction, rxn57958; MetaCyc RXN-21672
a (3R)-3-hydroxyhexanoyl-[acp domain within a fatty acid synthase] <=> H2O + a (2E)-hex-2-enoyl-[acp domain within a fatty acid synthase]
  unnamed reaction, rxn57959; MetaCyc RXN66-620
H2O + N6-(6-phospho-D-glucosyl)-L-lysine <=> L-Lysine + D-fructose-6-phosphate
  unnamed reaction, rxn57960; MetaCyc RXN1QP9-73
a (3R)-3-hydroxy-9-methyldecanoyl-[acp] <=> H2O + a (2E)-9-methyldec-2-enoyl-[acp]
  unnamed reaction, rxn57961; MetaCyc RXN-21656
(L-2,3-diaminopropanoatel)adenylate + a [SulM L-2,3-diaminopropanoate-carrier protein domain] <=> AMP + H+ + a L-2,3-diaminopropanoyl-[SulM L-2,3-diaminopropanoate-carrier protein domain]
  unnamed reaction, rxn57962; MetaCyc RXN-23286
NADP + a (6S)-6-methyloctanoyl-[acp] <=> NADPH + H+ + a (2E,6S)-6-methyloct-2-enoyl-[acp]
  unnamed reaction, rxn57963; MetaCyc RXN-21640
HMA + UDP-3-O-[(3R)-3-hydroxydodecanoyl]-alpha-D-glucosamine <=> ACP + UDP-2-N-[(3R)-3-hydroxytetradecanoyl]-3-O-[(3R)-3-hydroxydodecanoyl]-alpha-D-glucosamine
  unnamed reaction, rxn57964; MetaCyc RXN-23221; not balanced as written (CI:-2)
UDP-D-galactopyranose + beta-D-GlcNAc-(1->3)-alpha-D-Gal-(1->3)-GalNAc-PP-Und <=> UDP + H+ + beta-D-galactosyl-[1->3]-N-acetyl-beta-D-glucosaminyl-[1->3]-alpha-D-galactosyl-[1->3]-N-acetyl-D-galactosamine
  unnamed reaction, rxn57965; dG'0 -1.5 +/- 0.5 kcal/mol (eQuilibrator); MetaCyc RXN-22118
O2 + 2 L-Ascorbate + Dextroamphetamine => H2O + 2 H+ + 2 Ascorbate radical + (-)-Norephedrine
  unnamed reaction, rxn57966; MetaCyc RXN-19390
H+ + Palmitoyl-ACP + alpha-Kdo-(2->4)-alpha-Kdo-(2->6)-lipid IVA (Brucella) <=> ACP + alpha-Kdo-(2->4)-alpha-Kdo-(2->6)-(palmitoyl)-lipid IVA (Brucella)
  unnamed reaction, rxn57967; MetaCyc RXN2B4Q-56; not balanced as written (CI:-1)
a (3R,8S)-3-hydroxy-8-methyldecanoyl-[acp] <=> H2O + a (2E,8S)-8-methyldec-2-enoyl-[acp]
  unnamed reaction, rxn57968; MetaCyc RXN-21623
H2O + Crotonaldehyde + 2 Oxidized-ferredoxins <=> 3 H+ + 2-Butenoate + 2 Reduced-ferredoxins
  unnamed reaction, rxn57969; MetaCyc RXN-21604
apratoxin intermediate-[PCP domain within AprK NRPS] + L-prolyl-[PCP domain within AprLK NRPS] <=> H+ + a holo-PCP domain within [AprK NRPS] + apratoxin intermediate-[PCP domain within AprL NRPS]
  unnamed reaction, rxn57970; MetaCyc RXN-23096
H2O + pppGp-his-tRNAs <=> PPi + 2 H+ + 5'-phospho-guanosine-ribonucleotide-[tRNAHis]
  unnamed reaction, rxn57971; MetaCyc RXN-19968
a heme(III)-bound CcmE protein + an apo-[c-type cytochrome]--CcmH disulfide <=> a CcmE-[c-type cytochrome--CcmH disulfide] complex
  unnamed reaction, rxn57972; MetaCyc RXN-21423
ATP + Anthranilate + a holo [AntG acyl-carrier protein] <=> PPi + AMP + an anthraniloyl-[AntG acyl-carrier protein]
  unnamed reaction, rxn57973; MetaCyc RXN-23195
(5S)-3-acetyl-3,5-dihydroxy-6,6-dimethyl-3-acetyl-heptanoyl[AprC acyl-carrier protein] <=> H2O + (5S)-3-acetyl-6,6-dimethyl-5-hydroxy-hept-2-enoyl-[AprC acyl-carrier protein]
  unnamed reaction, rxn57974; MetaCyc RXN-23079
H2O + a 1-arachidonoyl-2-acyl-sn-glycerol 3-phosphate <=> Phosphate + a 1-arachidonoyl-2-acyl-sn-glycerol
  unnamed reaction, rxn57975; MetaCyc RXN-20514
NAD + a lignoceroyl-[acp domain within a fatty acid synthase] <=> NADH + H+ + a (2E)-tetracos-2-enoyl-[acp domain within a fatty acid synthase]
  trans-tetracos-2-enoyl-[acyl-carrier protein] reductase, rxn57976; MetaCyc RXN1G-526
2,3-dihydroxy-3-methylbutanoyl-[PCP1 domain within HctE NRPS] + a 7,7-dichloro-3-hydroxyl-2-methyloctanoyl-[acp domain within HctD PKS] <=> a holo acp domain within [HctD PKS] + 2-[(7,7-dichloro-3-hydroxy-2-methyloctanoyl)oxy]-3-hydroxy-3-methylbutanoyl-[PCP1 domain within HctE NRPS]
  unnamed reaction, rxn57978; MetaCyc RXN-23060
PROT-CYS + a DNA methyl phosphotriester <=> H+ + DNA-N + Protein-S-methyl-L-cysteine
  unnamed reaction, rxn57979; MetaCyc RXN-17823
H2O + FAD + L-3-oxoalanyl-[L-seryl-carrier protein ClbE] <=> FADH2 + aminomalonyl-[L-seryl-carrier protein ClbE]
  unnamed reaction, rxn57980; MetaCyc RXN-21124
S-Adenosyl-L-methionine + Base Q <=> L-Methionine + 2 H+ + 5'-Deoxyadenosine + 7-Aminomethyl-7-carbaguanine + 2-hydroxycyclopenta-2,4-dien-1-one
  unnamed reaction, rxn57981; MetaCyc RXN-21034
Malonyl-CoA + a holo [CurB acyl-carrier protein] <=> CoA + a malonyl-[CurB acyl-carrier protein]
  unnamed reaction, rxn57982; MetaCyc RXN-23038
(L-asparaginyl)adenylate + a holo [ClbN polyketide synthase] <=> AMP + H+
  unnamed reaction, rxn57983; MetaCyc RXN-21105; not balanced as written (MI:C:-18/H:-32/N:-5/O:-10/P:-1/R:-2/S:-1)
S-Adenosyl-L-methionine + Hydroxymalonyl-ACP <=> S-Adenosyl-homocysteine + H+ + a (2R)-2-methoxymalonyl-[acp]
  unnamed reaction, rxn57984; MetaCyc RXN-22932; not balanced as written (MI:C:-3/H:-5/O:-1/R:-1|CI:-1)
Reduced-Factor-F420 + (2S)-4-propyl-2,3-dihydro-1H-pyrrole-2-carboxylate <=> 4-propyl-L-proline + Oxidized-Factor-F420
  unnamed reaction, rxn57985; MetaCyc RXN-12860
H+ + delta1-Piperideine-2-carboxylate => 1,4,5,6-tetrahydropyridine-2-carboxylate
  unnamed reaction, rxn57986; dG'0 -9.4 +/- 0.7 kcal/mol (eQuilibrator); MetaCyc RXN-21031
H2O2 + 4 H+ + 2 2,2'-azino-bis-(3-ethylbenzothiazoline-6-sulfonate) => 2 H2O + 2 2,2'-azino-bis-(3-ethylbenzothiazoline-6-sulfonate) radical cation
  unnamed reaction, rxn57987; MetaCyc RXN-12364
O2 + Reduced flavin + purpurea glycoside A <=> H2O + H+ + Flavin + purpurea glycoside B
  unnamed reaction, rxn57988; MetaCyc RXN-20975
NADP + a (2R)-2-hydroxy-3-methylbutanoyl-[3-methyl-2-oxobutanoyl-carrier protein] <=> NADPH + H+ + a 3-methyl-2-oxobutanoyl-[3-methyl-2-oxobutanoyl-carrier protein]
  unnamed reaction, rxn57989; MetaCyc RXN-22850
O2 + Reduced flavin + isovaleronitrile <=> H2O + H+ + Flavin + (S)-4-hydroxy-3-methylbutanenitrile
  unnamed reaction, rxn57990; MetaCyc RXN-20862
ACP + ((R)-3-isocyanylbutanoyl)adenylate <=> AMP + H+
  unnamed reaction, rxn57991; MetaCyc RXN-22670; not balanced as written (MI:C:-16/H:-27/N:-3/O:-8/P:-1/R:-1/S:-1|CI:2)
H2O + Acetyl-ACP <=> Acetate + H+ + ACP
  unnamed reaction, rxn57992; MetaCyc RXN-20501
[HypC dimer]-Fe-CO2 + a HypD [NiFe]-hydrogenase maturation protein <=> a HypC [NiFe]-hydrogenase maturation protein + a [HypC/HypD dimer]-Fe-CO2
  unnamed reaction, rxn57993; MetaCyc RXN-22646; not balanced as written (CPDFORMERROR)
dTDP-4-acetamido-4,6-dideoxy-D-glucose + alpha-D-Man-(1->4)-beta-D-Gal-(1->3)-alpha-D-GlcNAc-PP-Und <=> H+ + dTDP + beta-D-Qui4NAc-(1->2)-alpha-D-Man-(1->4)-beta-D-Gal-(1->3)-alpha-D-GlcNAc-PP-Und
  unnamed reaction, rxn57994; dG'0 -4.0 +/- 0.7 kcal/mol (eQuilibrator); MetaCyc RXN-22097
H+ + a malonyl-[BryU acyl-carrier protein] <=> CO2 + an acetyl-[BryU acyl-carrier protein]
  unnamed reaction, rxn57995; MetaCyc RXN-20480
NADPH + 2 H+ + 3-Phosphoglycerate + a holo [BryA polyketide synthase] <=> H2O + NADP + Phosphate
  unnamed reaction, rxn57996; MetaCyc RXN-20460; not balanced as written (MI:C:-17/H:-30/N:-3/O:-10/P:-1/R:-2/S:-1)
di-trans,poly-cis-Undecaprenyl phosphate + UDP-N-acetyl-alpha-D-muramoyl-L-alanyl-gamma-D-glutamyl-meso-2,6-diaminopimeloyl-D-alanyl-D-lactate <=> UMP + Und-PP-MurNAc-L-Ala-gamma-D-Glu-meso-DAP-D-Ala-D-Lac
  unnamed reaction, rxn57997; MetaCyc RXN-22610
Donor-H2 + N-glucosaminyl-3-amino-5-hydroxybenzoyl-[acyl-carrier protein] <=> Acceptor + 3-{[(2S,3S,4S,5R)-2-amino-3,4,5,6-tetrahydroxyhexyl]amino}-5-hydroxybenzoyl-[acp]
  unnamed reaction, rxn57998; MetaCyc RXN-20317; not balanced as written (CPDFORMERROR)
H+ + an undecaketide-[chaxamycin-PKS] <=> Polyketide-ACP-Proteins + prochaxamycin
  unnamed reaction, rxn57999; MetaCyc RXN-20286
NADP + a cerotoyl-[acp domain within a fatty acid synthase] <=> NADPH + H+ + a (2E)-hexacos-2-enoyl-[acp domain within a fatty acid synthase]
  trans-hexacos-2-enoyl-[acp] reductase, rxn58000; MetaCyc RXN-10062
ATP + CoA + 4-Nitrobenzoic acid <=> PPi + AMP + 4-nitrobenzoyl-CoA
  unnamed reaction, rxn58001; MetaCyc RXN-20207
H2O + a mix-linked (1->3/1->4)-beta-D-xylan <=> a beta-D-xylosyl-(1->3)-beta-D-xylosyl-(1->4)-(D-xylose)n
  unnamed reaction, rxn58002; MetaCyc RXN-23174; not balanced as written (MI:C:-5/H:-9/O:-5/R:-1)
Protein-Red-Disulfides + a [protein disulfide isomerase] carrying a disulfide bond <=> Protein-Ox-Disulfides + a [protein disulfide isomerase] with reduced L-cysteine residues
  unnamed reaction, rxn58003; MetaCyc RXN-19952
an alpha-Kdo-(2->4)-alpha-Kdo-(2->6)-(acyl)-[lipid IVA] + a fatty acyl-[acyl-carrier protein] <=> ACP + an alpha-Kdo-(2->4)-alpha-Kdo-(2->6)-(acyl)2-[lipid IVA]
  unnamed reaction, rxn58004; MetaCyc RXN-22489; not balanced as written (MI:C:-3/H:-4/N:-1/O:-1/R:-1|CI:-2)
arsenic triglutathione + an [ArsD arsenite metallochaperone] <=> 3 GSH
  unnamed reaction, rxn58005; MetaCyc RXN-22365; not balanced as written (MI:As:-1/C:-9/H:-15/N:-3/O:-6/R:-6/S:-3|CI:-3)
2 S-Adenosyl-L-methionine + Bis-noryangonin <=> 2 S-Adenosyl-homocysteine + H+ + Yangonin
  unnamed reaction, rxn58006; MetaCyc RXN-21009
a 7-(4,5-dichloro-1H-pyrrol-2-yl)-3,5-dihydroxy-7-oxoheptanoyl-[PltL prolyl-carrier protein] <=> 2 H2O + ACP + 2-(4,5-dichloro-1H-pyrrole-2-carbonyl)phenol
  unnamed reaction, rxn58007; MetaCyc RXN-22089; not balanced as written (MI:C:-3/H:-4/N:-1/O:-1/R:-1|CI:-2)
S-Adenosyl-homocysteine + H+ + (+)-N-methylpseudoephedrine => S-Adenosyl-L-methionine + (+)-Pseudoephedrine
  unnamed reaction, rxn58008; MetaCyc RXN-21529
ATP + H+ + a sulfur-carrier protein with a C-terminal Gly-Gly <=> PPi
  unnamed reaction, rxn58009; MetaCyc RXN-21735; not balanced as written (MI:C:-14/H:-19/N:-7/O:-9/P:-1/R:-1)
a (3R)-3-hydroxy-14-methylpentadecanoyl-[acp] <=> H2O + a (2E)-14-methylpentadec-2-enoyl-[acp]
  unnamed reaction, rxn58010; MetaCyc RXN-21703
O2 + Tamoxifen + Reduced flavin <=> H2O + H+ + Hydroxytamoxifen + Flavin
  unnamed reaction, rxn58011; MetaCyc RXN66-659
a [phycoerythrocyanin alpha-subunit]-Cys84-(15Z)-phycoviolobilin <=> L-Cysteine-Desulfurases + (2R,3E)-phycocyanobilin
  unnamed reaction, rxn58012; MetaCyc RXN-15988
NADP + a (3R)-3-hydroxy-8-methylnonanoyl-[acp] <=> NADPH + H+ + an 8-methyl-3-oxononanoyl-[acp]
  unnamed reaction, rxn58013; MetaCyc RXN-21686
CMP-N-acetylneuraminate + beta-D-Glc-(1->3)-alpha-D-GalNAc-PP-Und <=> CMP + H+ + alpha-Neu5Ac-(2->3)-beta-D-Glc-(1->3)-alpha-D-GalNAc-PP-Und
  unnamed reaction, rxn58015; MetaCyc RXN-22077
NADP + a dodecanoyl-[acp domain within a fatty acid synthase] <=> NADPH + H+ + a (2E)-dodec-2-enoyl-[acp domain within a fatty acid synthase]
  unnamed reaction, rxn58016; MetaCyc RXN66-633
H2O + N-acetylmuramoyl-L-alanyl-D-isoglutaminyl-N-(beta-D-asparaginyl)-L-lysyl-D-alanyl-D-alanine-diphosphoundecaprenyl-N-acetylglucosamine <=> D-Alanine + N-acetylmuramoyl-L-alanyl-D-isoglutaminyl-N-(beta-D-asparaginyl)-L-lysyl-D-alanine-diphosphoundecaprenyl-N-acetylglucosamine
  unnamed reaction, rxn58017; dG'0 -2.1 +/- 0.7 kcal/mol (eQuilibrator); MetaCyc RXN-22589
Malonyl-acyl-carrierprotein- + a 13-methyltetradecanoyl-[acp] <=> CO2 + ACP + a 15-methyl-3-oxohexadecanoyl-[acp]
  unnamed reaction, rxn58018; MetaCyc RXN-21669
L-Cysteine-Desulfurases + SAMP-C-Terminal-adenylate <=> AMP + H+ + S-ubiquitinyl-UAP-E1-L-cysteine
  unnamed reaction, rxn58019; MetaCyc RXN-23333
NADP + a butanoyl-[acp domain within a fatty acid synthase] <=> NADPH + H+ + a (2E)-but-2-enoyl-[acp domain within a fatty acid synthase]
  unnamed reaction, rxn58020; MetaCyc RXN66-617
NADP + a 7-methyloctanoyl-[acp] <=> NADPH + H+ + a (2E)-7-methyloct-2-enoyl-[acp]
  unnamed reaction, rxn58021; MetaCyc RXN-21653
NAD + a (14S)-14-methylhexadecanoyl-[acp] <=> NADH + H+ + a (2E,14S)-14-methylhexadec-2-enoyl-[acp]
  unnamed reaction, rxn58022; MetaCyc RXN-21637
H2O + D-glycero-alpha-D-galacto-heptose 1,7-bisphosphate <=> Phosphate + D-glycero-alpha-D-galacto-heptose 1-phosphate
  unnamed reaction, rxn58023; dG'0 -3.5 +/- 1.5 kcal/mol (dGPredictor); MetaCyc RXN-23152
Formate + 2 an oxidized type I cytochrome c3 <=> CO2 + H+ + 2 a reduced type I cytochrome c3
  unnamed reaction, rxn58024; MetaCyc RXN-23215
Geranylgeranyl diphosphate + a protein that ends with a CaaL sequence <=> PPi
  unnamed reaction, rxn58026; MetaCyc RXN-3701; not balanced as written (MI:C:-35/H:-55/N:-5/O:-6/R:-4/S:-1)
NAD + a (6S)-6-methyloctanoyl-[acp] <=> NADH + H+ + a (2E,6S)-6-methyloct-2-enoyl-[acp]
  unnamed reaction, rxn58027; MetaCyc RXN-21620
NADPH + 2 H+ + Malonyl-CoA + (12S)-12-methyl-5,7,11,13,17-pentahydroxynonadec-2,8-dienoyl-[SpnE polyketide synthase] <=> H2O + NADP + CoA + CO2 + (14S)-14-methyl-7,9,13,15,19-pentahydroxyuncos-2,4,10-trienoyl-[SpnE polyketide synthase]
  unnamed reaction, rxn58028; MetaCyc RXN-23112
8 H+ + 8 Malonyl-CoA + Polyketide-ACP-Proteins <=> 2 H2O + 8 CoA + 8 CO2 + O-(atrochrysone carboxylpantetheine-4'-phosphoryl)-L-serine residue
  unnamed reaction, rxn58029; MetaCyc RXN-21593
H2O + alpha-acetyldigitoxin => Acetate + H+ + Digitoxin
  unnamed reaction, rxn58030; dG'0 -8.8 +/- 0.6 kcal/mol (eQuilibrator); MetaCyc RXN-20979
ATP + a CcmAB complex + a heme(III)-bound CcmCDE complex <=> ADP + Phosphate + a CcmABCD complex + a heme(III)-bound CcmE protein
  unnamed reaction, rxn58031; MetaCyc RXN-21408; not balanced as written (CPDFORMERROR)
H+ + Malonyl-CoA + (3S)-3-hydroxy-4,4-dimethylbutanoyl-[ACPI domain within AprB PKS] + a holo ACPII domain within [AprB PKS] <=> CoA + CO2 + (5S)-5-hydroxy-6,6-dimethyl-3-oxoheptanoyl-[ACPII domain within AprB PKS] + a holo ACPI domain within [AprB PKS]
  unnamed reaction, rxn58032; MetaCyc RXN-23076
NADP + a (3R)-3-hydroxytetracosanoyl-[acp domain within a fatty acid synthase] <=> NADPH + H+ + a 3-oxotetracosanoyl-[acp domain within a fatty acid synthase]
  3-oxo-lignoceroyl-[acyl-carrier protein] reductase, rxn58033; MetaCyc RXN1G-508
patellamide C precursor peptide lacking leader peptide <=> N-Terminal amino acid + prepatellamide C containing thiazoline residues
  unnamed reaction, rxn58034; MetaCyc RXN-21198
NADPH + S-Adenosyl-L-methionine + 2 H+ + Malonyl-CoA + a 5,5-dichlorohexanoyl-[acp] + a holo acp domain within [HctD PKS] <=> NADP + CoA + CO2 + S-Adenosyl-homocysteine + ACP + a 7,7-dichloro-3-hydroxyl-2-methyloctanoyl-[acp domain within HctD PKS]
  unnamed reaction, rxn58035; MetaCyc RXN-23057; not balanced as written (CI:-1)
myristoyl-D-asparaginyl-butan-2-aminyl-malonyl-1-aminocyclopropane-1-carboxyl-acetyl-glycyl-[ClbJ non-ribosomal peptide synthase] + L-cysteinyl-[ClbJ non-ribosomal peptide synthase] <=> H2O + H+ + myristoyl-D-asparaginyl-butan-2-aminyl-malonyl-1-aminocyclopropane-1-carboxyl-acetyl-aminomethyl-4,5-dihydro-1,3-thiazole-4-carboxyl-[ClbJ non-ribosomal peptide synthase] + a holo [ClbJ non-ribosomal peptide synthase]
  unnamed reaction, rxn58036; MetaCyc RXN-21120
Acetyl-CoA + a holo ACPL domain within [CurA pks] <=> CoA
  unnamed reaction, rxn58037; MetaCyc RXN-23035; not balanced as written (MI:C:-16/H:-28/N:-3/O:-9/P:-1/R:-2/S:-1)
3-phosphoadenylylsulfate + 24-epicathasterone <=> Adenosine 3-5-bisphosphate + H+ + 24-epicathasterone-3-O-sulfate
  unnamed reaction, rxn58038; MetaCyc RXN-10879
H+ + Bactoprenyl diphosphate => N-acetylmuramoyl-L-alanyl-D-isoglutaminyl-N-(beta-D-asparaginyl)-L-lysyl-D-alanyl-D-alanine-diphosphoundecaprenyl-N-acetylglucosamine
  unnamed reaction, rxn58039; MetaCyc RXN-22557; not balanced as written (MI:C:-43/H:-71/N:-11/O:-20)
UDP-xylose + Xyl-Glc-EGF-like-domain <=> UDP + H+
  unnamed reaction, rxn58040; MetaCyc RXN-21075; not balanced as written (MI:C:-19/H:-32/N:-1/O:-15/R:-2|CI:-1)
PPi + 3-amino-5-hydroxybenzoyl-adenylate => ATP + H+ + AHBA
  unnamed reaction, rxn58041; MetaCyc RXN-22929
O2 + Reduced flavin + purpurea glycoside A <=> H2O + H+ + Flavin + deacetyl-lanatoside C
  unnamed reaction, rxn58042; MetaCyc RXN-20969
O2 + Reduced flavin + isovaleronitrile <=> H2O + H+ + Flavin + (R)-2-hydroxy-3-methybutanenitrile
  unnamed reaction, rxn58043; MetaCyc RXN-20856
L-Glutamate + 6-N-(4'-dehydro-L-glycero-beta-D-manno-heptosyl)-adenine <=> 2-Oxoglutarate + 6-N-(4'-amino-L-glycero-beta-D-manno-heptosyl)-adenine
  unnamed reaction, rxn58044; dG'0 4.5 +/- 0.6 kcal/mol (eQuilibrator); MetaCyc RXN-23136
2 NADPH + an L-lysyl-[L-lysyl-carrier protein] + 2 a (3R)-3-isocyanobutanoyl-[acp] <=> 2 NADP + 2 ACP + (3R)-N-[(2S)-1-hydroxy-6-[(3R)-3-isocyanobutanamido]hexan-2-yl]-3-isocyanobutanamide + a holo-[L-lysyl-carrier protein]
  unnamed reaction, rxn58045; MetaCyc RXN-22665
Malonyl-CoA + a holo [PedN acyl-carrier protein] <=> CoA
  unnamed reaction, rxn58046; MetaCyc RXN-20498; not balanced as written (MI:C:-17/H:-27/N:-3/O:-11/P:-1/R:-2/S:-1|CI:1)
H+ + Carnitine + a [Co(I) quaternary-amine-specific corrinoid protein] <=> (3R)-4-(dimethylamino)-3-hydroxybutanoate + a [methyl-Co(III) quaternary-amine-specific corrinoid protein]
  unnamed reaction, rxn58047; MetaCyc RXN-22574; not balanced as written (MI:-:-1)
ATP + CoA + (4R,5R)-4,5-Dihydroxycyclohexa-1(6),2-diene-1-carboxylate <=> PPi + AMP + (3R,4R)-3,4-dihydroxycyclohexa-1,5-diene-1-carbonyl-CoA
  unnamed reaction, rxn58048; dG'0 -2.8 +/- 0.4 kcal/mol (eQuilibrator); MetaCyc RXN-20417
NADPH + 3 H+ + 2 a malonyl-[BryP acyl-carrier protein] + a 4-[(4Z)-4-(2-methoxy-2-oxoethylidene)-6-[(1E,6E)-8-methoxy-3,3-dimethyl-4,8-dioxo-6-[(2S,4R,5R)-2,4,5-trihydroxyhexyl]octa-1,6-dien-1-yl]oxan-2-yl]-2,2-dimethyl-3-oxobutanoyl-[BryC PKS] <=> NADP + 2 CO2 + 2 a holo [BryP acyl-carrier protein] + a 5-hydroxy-8-[(4Z)-4-(2-methoxy-2-oxoethylidene)-6-[(1E,6E)-8-methoxy-3,3-dimethyl-4,8-dioxo-6-[(2S,4R,5R)-2,4,5-trihydroxyhexyl]octa-1,6-dien-1-yl]oxan-2-yl]-6,6-dimethyl-3,7-dioxooctanoyl-[BryC PKS]
  unnamed reaction, rxn58049; MetaCyc RXN-20475
L-Cysteine-Desulfurases + a 1H-pyrrole-2-carbonyl-[RedO prolyl-carrier protein] <=> a holo-[RedO prolyl-carrier protein] + a [RedX acyl-carrier protein]-(1H-pyrrole-2-carbonyl)-L-cysteine
  unnamed reaction, rxn58050; MetaCyc RXN1A0-6110
8 NADPH + L-Glutamate + 10 H+ + 2 Malonyl-CoA + Aminomalonyl-PCP + guanidinoacetyl-[polyketide synthase] <=> 5 H2O + 8 NADP + 2 CoA + CO2 + 2-Oxoglutarate + ACP + Loaded-GdnH
  unnamed reaction, rxn58051; MetaCyc RXN-16900; not balanced as written (MI:C:-3/H:-4/N:-1/O:-1/R:-1|CI:-2)
NADPH + S-Adenosyl-L-methionine + H+ + Malonyl-CoA + guanidinoacetyl-[polyketide synthase] <=> H2O + NADP + CoA + CO2 + S-Adenosyl-homocysteine + (2E)-4-guanidino-2-methyl-but-2-enoyl-[CyrB PKS]
  unnamed reaction, rxn58052; MetaCyc RXN-20451
Proteins-with-incorrect-disulfides + a [reduced DsbG protein] <=> Protein-Red-Disulfides + an [oxidized DsbG protein]
  unnamed reaction, rxn58053; MetaCyc RXN0-7312; not balanced as written (CPDFORMERROR)
Acceptor + 1,17-dioxo-2,3-seco-androstan-3-oyl-CoA <=> Donor-H2 + 1,17-dioxo-2,3-seco-androsta-4-en-3-oyl-CoA
  unnamed reaction, rxn58054; MetaCyc RXN-21490; not balanced as written (CPDFORMERROR)
O2 + 2 H+ + 2 Reduced-ferredoxins + oligomycin C <=> H2O + 2 Oxidized-ferredoxins + oligomycin A
  unnamed reaction, rxn58055; MetaCyc RXN-20314
Red-Thioredoxin + a [2-Cys peroxiredoxin] with a disulfide bond <=> Ox-Thioredoxin + a [2-Cys peroxiredoxin] with reduced L-cysteine residues
  unnamed reaction, rxn58056; MetaCyc RXN0-5468
ATP + AHBA + Polyketide-ACP-Proteins <=> PPi + AMP + 3-amino-5-hydroxybenzoyl-[rifamycin PKS]
  unnamed reaction, rxn58057; MetaCyc RXN-20273
H+ + Malonyl-CoA + a lignoceroyl-[acp domain within a fatty acid synthase] <=> CoA + CO2 + a 3-oxohexacosanoyl-[acp domain within a fatty acid synthase]
  unnamed reaction, rxn58058; MetaCyc RXN-10059
ATP + p-Aminophenylalanine + a holo-[CmlP-peptidyl-carrier protein] <=> PPi + AMP + O-(S-4-amino-L-phenylalanylpantetheine-4'-phosphoryl)serine residue
  unnamed reaction, rxn58059; MetaCyc RXN-20195
THF-GLU-N + a [methyl-Co(III) methoxylated-aromatic-compound-specific corrinoid protein] <=> H+ + a [Co(I) methoxylated-aromatic-compound-specific corrinoid protein]
  unnamed reaction, rxn58060; MetaCyc RXN-22570; not balanced as written (MI:-:1/C:-20/H:-23/N:-7/O:-5/R:-1|CI:1)
Acetyl-CoA + N-terminal L-Asp-L-Asp-L-Asp residue <=> CoA + H+ + N-terminal N-acetyl-L-Asp-L-Asp-L-Asp residue
  unnamed reaction, rxn58061; MetaCyc RXN66-676
UDP-N-acetylglucosamine + (R)-3-Hydroxyacyl-[acyl-carrier protein] <=> ACP + UDP-3-O-[(3R)-3-hydroxyacyl]-N-acetyl-alpha-D-glucosamine
  unnamed reaction, rxn58062; MetaCyc RXN-22480; not balanced as written (MI:R:1|CI:-1)
S-Adenosyl-L-methionine + Red-Thioredoxin + a dimethylarsenite-[arsenite methyltransferase] <=> S-Adenosyl-homocysteine + Ox-Thioredoxin + trimethylarsine + an [arsenite methyltransferase]
  unnamed reaction, rxn58063; MetaCyc RXN-22336
NADP + a (3R)-3-hydroxypimeloyl-[acp] <=> NADPH + H+ + a 3-oxopimeloyl-[acp]
  unnamed reaction, rxn58064; MetaCyc RXN-22026
NADP + a (3R)-3-hydroxydocosanoyl-[acp domain within a fatty acid synthase] <=> NADPH + H+ + a 3-oxodocosanoyl-[acp domain within a fatty acid synthase]
  unnamed reaction, rxn58065; MetaCyc RXN-21724
pendp + DL-Glyceryl 1-phosphate <=> PPi + sn-3-(O-farnesylgeranyl)glycerol 1-phosphate
  unnamed reaction, rxn58066; MetaCyc RXN-23119
NADP + a 12-methyltridecanoyl-[acp] <=> NADPH + H+ + a (2E)-12-methyltridec-2-enoyl-[acp]
  unnamed reaction, rxn58067; MetaCyc RXN-21700
a (3R)-3-hydroxyacyl-[acp domain within a fatty acid synthase] <=> H2O + a trans-2,3-dehydroacyl-[acp domain within a fatty acid synthase]
  unnamed reaction, rxn58068; MetaCyc RXN66-646
NAD + a 6-methylheptanoyl-[acp] <=> NADH + H+ + a (2E)-6-methylhept-2-enoyl-[acp]
  unnamed reaction, rxn58069; MetaCyc RXN-21683
H+ + Malonyl-CoA + a decanoyl-[acp domain within a fatty acid synthase] <=> CoA + CO2 + a 3-oxododecanoyl-[acp domain within a fatty acid synthase]
  unnamed reaction, rxn58070; MetaCyc RXN66-630
a (3R)-3-hydroxy-13-methyltetradecanoyl-[acp] <=> H2O + a (2E)-13-methyltetradec-2-enoyl-[acp]
  unnamed reaction, rxn58071; MetaCyc RXN-21666
NADPH + H+ + N1,N6-(di-2,3-dihydroxybenzoyl)-L-lysyl-[MxcG non-ribosomal peptide synthase] <=> NADP + myxochelin aldehyde intermediate + a holo-[MxcG non-ribosomal peptide synthase]
  unnamed reaction, rxn58072; MetaCyc RXN-23313
H+ + Malonyl-CoA + an acetyl-[acp domain within a fatty acid synthase] <=> CoA + CO2 + an acetoacetyl-[acp domain within a fatty acid synthase]
  unnamed reaction, rxn58073; MetaCyc RXN66-613
NADP + a (3R)-3-hydroxy-7-methyloctanoyl-[acp] <=> NADPH + H+ + a 7-methyl-3-oxooctanoyl-[acp]
  unnamed reaction, rxn58074; MetaCyc RXN-21650
ATP + Proteins-L-Threonines <=> PPi + L-threonine-O-adenyl residue
  unnamed reaction, rxn58075; MetaCyc RXN-23255
H2O + a peptide containing lysine or arginine <=> N-Terminal amino acid + a peptide with lysine or arginine at the C-terminal
  unnamed reaction, rxn58076; MetaCyc 3.4.21.109-RXN
NADP + a stearoyl-[acp domain within a fatty acid synthase] <=> NADPH + H+ + a (2E)-octadec-2-enoyl-[acp domain within a fatty acid synthase]
  unnamed reaction, rxn58077; MetaCyc RXN3O-5293
ATP + CoA + 3-oxochol-4-en-24-oate <=> PPi + AMP + 3-oxochol-4-en-24-oyl-CoA
  unnamed reaction, rxn58078; dG'0 -2.8 +/- 0.4 kcal/mol (eQuilibrator); MetaCyc RXN-21471
Malonyl-acyl-carrierprotein- + a (12S)-12-methyltetradecanoyl-[acp] <=> CO2 + ACP + a (14S)-14-methyl-3-oxohexadecanoyl-[acp]
  unnamed reaction, rxn58079; MetaCyc RXN-21634
H+ + a 2-carboxy-CoA + a holo [AntD polyketide synthase] + antimycin intermediate 2-[AntC non-ribosomal peptide synthase] <=> CoA + CO2 + an [AntC non-ribosomal peptide synthase] + antimycin intermediate 3-[AntD polyketide synthase]
  unnamed reaction, rxn58080; MetaCyc RXN-23205; not balanced as written (MI:C:-2/H:-4)
H2O + 2 alpha-D-GalA-(1->3)-alpha-D-GalA-(1->3)-beta-D-GlcNAc-(1->4)-[beta-D-Gal-(1->3)]-alpha-D-GalNAc-PP-undecaprenol <=> Bactoprenyl diphosphate + Escherichia coli serotype O:113 O antigen
  unnamed reaction, rxn58082; MetaCyc RXN-22029; not balanced as written (MI:C:34/H:46/N:2/O:26/R:1|CI:-3)
Glycerone-phosphate + a 7-methyl-3-oxooctanoyl-[acp] <=> ACP + 2-oxo-3-(phosphooxy)propyl 7-methyl-3-oxooctanoate
  unnamed reaction, rxn58083; MetaCyc RXN-18639; not balanced as written (MI:C:-3/H:-4/N:-1/O:-1/R:-1|CI:-2)
Malonyl-acyl-carrierprotein- + a (4S)-4-methylhexanoyl-[acp] <=> CO2 + ACP + a (6S)-6-methyl-3-oxooctanoyl-[acp]
  unnamed reaction, rxn58084; MetaCyc RXN-21617
NADPH + 2 H+ + Malonyl-CoA + (6S)-5,7,11-trihydroxy-6-methyl-tridec-2-enoyl-[SpnD polyketide synthase] <=> NADP + CoA + CO2 + (8S)-3,7,9,13-tetrahydroxy-8-methylpentadec-4-enoyl-[SpnD polyketide synthase]
  unnamed reaction, rxn58085; MetaCyc RXN-23109
Mo(Dtpp-mGDP)2 + a bis(guanylyl molybdopterin) cofactor chaperone <=> (nothing)
  unnamed reaction, rxn58086; MetaCyc RXN-21562; not balanced as written (CPDFORMERROR)
S-Adenosyl-L-methionine + apratoxin intermediate-[AprI PKS] + tyrosyl-[PCPI domain within AprJ NRPS] <=> S-Adenosyl-homocysteine + H+ + a holo ACP domain within [AprI PKS] + apratoxin intermediate-[PCPI domain within AprJ NRPS]
  unnamed reaction, rxn58087; MetaCyc RXN-23090
2 S-Adenosyl-L-methionine + malonyl-[ACP domain within AprA PKS] <=> 2 S-Adenosyl-homocysteine + 2 H+ + 2,2-dimethylmalonyl-[ACP domain within AprA PKS]
  unnamed reaction, rxn58088; MetaCyc RXN-23073
O2 + an acylceramide <=> a (9R)-HPODE-acylceramide
  unnamed reaction, rxn58089; MetaCyc RXN-23031
NADPH + 2 H+ + Malonyl-CoA + curacin intermediate-[CurL pks] + a holo acp domain within [CurM pks] <=> NADP + CoA + CO2 + curacin intermediate-[CurM pks] + a holo acp domain within [CurL pks]
  unnamed reaction, rxn58090; MetaCyc RXN-23053
H+ + Malonyl-CoA + Nervonoyl-CoA <=> CoA + CO2 + (17Z)-3-oxohexacosenoyl-CoA
  unnamed reaction, rxn58091; MetaCyc RXN-20383
glycyl-AMP + a holo [ClbJ non-ribosomal peptide synthase] <=> AMP + H+
  unnamed reaction, rxn58092; MetaCyc RXN-21117; not balanced as written (MI:C:-16/H:-30/N:-4/O:-9/P:-1/R:-2/S:-1|CI:-1)
Amino-Acids-20 + (13R)-S-glutathionyl-(14S)-hydroxy-(4Z,7Z,9E,11E,16Z,19Z)-docosahexaenoate <=> 5-L-GLUTAMYL-L-AMINO-ACID + (13R)-S-cysteinylglycinyl-(14S)-hydroxy-(4Z,7Z,9E,11E,16Z,19Z)-docosahexaenoate
  unnamed reaction, rxn58093; MetaCyc RXN-23014
H+ + Stachydrine + a [Co(I) quaternary-amine-specific corrinoid protein] <=> monomethyl proline + a [methyl-Co(III) quaternary-amine-specific corrinoid protein]
  unnamed reaction, rxn58094; MetaCyc RXN-21062; not balanced as written (MI:-:-1)
Thiocysteine + leinamycin biosynthesis intermediate 3 <=> leinamycin biosynthesis intermediate 4
  unnamed reaction, rxn58095; MetaCyc RXN-22926
UDP-xylose + Gentisate => UDP + H+ + gentisate 5-O-beta-D-xylopyranoside
  gentisate 5-O-xylosyltransferase, rxn58096; dG'0 -19.3 +/- 0.5 kcal/mol (eQuilibrator); MetaCyc RXN18C3-51
O2 + Reduced flavin + 5beta-pregnane-3beta,14beta-diol-20-one <=> H2O + H+ + Flavin + 3beta,14beta,21-trihydroxy-5beta-pregnane-20-one
  unnamed reaction, rxn58097; MetaCyc RXN-20956
O2 + 2 H+ + 2 FERROCYTOCHROME-B5 + 1-O-(13-methyltetradecyl)-2-(13-methyltetradecanoyl)-sn-glycero-3-phosphoethanolamine <=> 2 H2O + 2 FERRICYTOCHROME-B5 + 1-O-(1Z-13-methyltetradecenyl)-2-(13-methyltetradecanoyl)-sn-glycero-3-phosphoethanolamine
  unnamed reaction, rxn58098; MetaCyc RXN-22837
ATP + CoA + 8-Methyl-6-nonenoic acid <=> ADP + Phosphate + (6E)-8-methylnon-6-enoyl-CoA
  unnamed reaction, rxn58099; dG'0 -0.3 +/- 1.5 kcal/mol (dGPredictor); MetaCyc RXN-21443
Dodecanoyl-ACP + alpha-Kdo-(2->4)-alpha-Kdo-(2->6)-lipid IVA (P. putida) <=> ACP + alpha-Kdo-(2->4)-alpha-Kdo-(2->6)-(lauroyl)-lipid IVA (P. putida)
  unnamed reaction, rxn58100; MetaCyc RXN-20792
H2O + an (R)-3-[(carboxylmethyl)amino]butanoyl-[acp] <=> H+ + ACP + (R)-3-[(carboxylmethyl)amino]butanoate
  unnamed reaction, rxn58101; MetaCyc RXN-22662; not balanced as written (MI:C:-3/H:-4/N:-1/O:-1/R:-1|CI:-2)
NADP + 11beta-hydroxydihydrotestosterone <=> NADPH + H+ + 11-oxodihydrotestosterone
  unnamed reaction, rxn58102; dG'0 2.2 +/- 0.4 kcal/mol (eQuilibrator); MetaCyc RXN-22010
H2O + an acetyl-[PedN acyl-carrier protein] + (4S,5R)-5-hydroxy-4-methyl-3-oxohexanoyl-[PedI polyketide synthase] <=> H+ + a holo [PedD acyl-carrier protein] + 3-hydroxy-3-[(2S,3R)-3-hydroxybutan-2-yl]pentanedioyl-[PedI polyketide synthase]
  unnamed reaction, rxn58103; MetaCyc RXN-20494
a (6E,11E,13S,15R,16R)-3-methylacetyl-5,13,15,16-tetrahydroxy-11-(2-methoxy-2-oxoethylidene)-8,8-dimethyl-9-oxoheptadec-2,6-dienoyl-[BryB polyketide synthase] <=> a (3E,6E,11E,13S,15R,16R)-5,13,15,16-tetrahydroxy-3,11-di(2-methoxy-2-oxoethylidene)-8,8-dimethyl-9-oxoheptadec-2,6-dienoyl-[BryB polyketide synthase]
  unnamed reaction, rxn58104; MetaCyc RXN-20472
Malonyl-acyl-carrierprotein- + a dodecanoyl-[RedQ acyl-carrier protein] <=> CO2 + 3-oxotetradecanoyl-acp + a holo-[RedQ acyl-carrier protein]
  unnamed reaction, rxn58105; MetaCyc RXN1A0-6094
3-O-methylprotoansatrienin + a D-alanyl-[D-alanyl carrier protein] <=> ACP + D-alanyl-3-O-methylprotoansatrienin
  unnamed reaction, rxn58106; MetaCyc RXN-20415; not balanced as written (MI:C:-3/H:-4/N:-1/O:-1/R:-1|CI:-2)
H2O + CPD-12106 + a protein with NPXTN motif <=> CPD-12109 + Protein-With-N-Terminal-Asn
  unnamed reaction, rxn58107; MetaCyc RXN-11148; not balanced as written (CPDFORMERROR)